Caption: Function of GluRs: Glutamate discharged from presynaptic neurons spread across the cleft of the synapse (by diffusion) to bind to receptors situated on the postsynaptic cell membrane. Group I mGluRs are affixed to PLC, whereas groups II and III receptors trigger the inhibitory cAMP pathway. IGluRs have permeability largely for Na+ and Ca2+. Discharged glutamate is predominantly removed by specific excitatory amino acid transporters (EAATs) found on neighboring astrocytes. Accumulated glutamate inside the astrocytes is transformed to glutamine and transported to the presynaptic cell, which forms glutamate through mitochondrial glutaminase to be re-released. Astrocytes also express AMPA and kainate IGluRs, including mGluRs, bestowing evidence for bidirectional signaling of glutamate involving neurons and astrocytes. AC, adenylyl cyclase; DAG, diacylglycerol; Gln, glutamine; Glu, glutamate; Ins (1,4,5)P3, inositol (1,4,5)-trisphosphate.
Paper: Glutaminolysis: A Driver of Vascular and Cardiac Remodeling in Pulmonary Arterial Hypertension. Richard Mprah, et al. Front Cardiovasc Med. 2021;8:667446. PMC8113389, F2
Pathway figure: Function of GluRs: Glutamate discharged from presynaptic neurons spread across the cleft of the synapse (by diffusion) to bind to receptors situated on the postsynaptic cell membrane
